NADH dehydrogenase [ubiquinone] 1 alpha subcomplex subunit 9, mitochondrial (gene NDUFA9, UniProt Q16795, HMDBP00177, locus 12p13.3); also called CI-39kD, Complex I-39kD, NADH-ubiquinone oxidoreductase 39 kDa subunit

Organism: Homo sapiens
Location: Mitochondrion matrix
General function: Involved in catalytic activity
Specific function: Accessory subunit of the mitochondrial membrane respiratory chain NADH dehydrogenase (Complex I), that is believed not to be involved in catalysis. Complex I functions in the transfer of electrons from NADH to the respiratory chain. The immediate electron acceptor for the enzyme is believed to be ubiquinone
Domains: NmrA (PF05368)

Associated metabolites:
FAD; NADH; Sulfide; Fe2+; NAD; QH2; Ubiquinone-1; Ubiquinone-2

Gene Ontology:
Function: binding; catalytic activity
Process: metabolic process

References:
PMID 15489334, PMID 12611891, PMID 8012384, PMID 8486360